# References for The TRAP transporter TatT protein component (TatT) family (TC 9.A.81)

Zhai, L., J.C. Chou, H. Oo, and L. Dassama. (2023). Structures and mechanisms of a novel bacterial transport system for fatty acids. Chembiochem e202300156. [Epub: Ahead of Print]